angiopoietin 2
KEGG ortholog K05466
Symbol: ANGPT2

Pathways
MAPK signaling pathway (map04010)
Ras signaling pathway (map04014)
Rap1 signaling pathway (map04015)
HIF-1 signaling pathway (map04066)
PI3K-Akt signaling pathway (map04151)
Kaposi sarcoma-associated herpesvirus infection (map05167)

Diseases
Lymphatic malformation (H00535)

Functional classification
KEGG Orthology (KO) > Brite Hierarchies > Protein families: signaling and cellular processes > Cytokines and neuropeptides
Cytokines and neuropeptides > Cytokines > Growth factors (RTK binding)

Genes in model organisms
Homo sapiens (human): ANGPT2
Mus musculus (house mouse): Angpt2
Rattus norvegicus (rat): Angpt2
Danio rerio (zebrafish): angpt2a, angpt2b

References
Maisonpierre PC et al. Angiopoietin-2, a natural antagonist for Tie2 that disrupts in vivo angiogenesis. Science 277:55-60 (1997) PMID:9204896
